Regulator: PRDM16 (PR/SET domain 16)
Species: Homo sapiens
Database: CollecTRI2
Regulator class: DNA-binding transcription factor
Content: signed links from curated resources and from text mining of abstracts (ExTRI2); counts in brackets are statements of an increase or a decrease

Activated targets (16):
- CKM (creatine kinase, M-type): ExTRI2; PMID 26071185
- DIO2 (iodothyronine deiodinase 2): ExTRI2, GEREDB (2 up, 0 down); PMID 17618855
- FGF21 (fibroblast growth factor 21): ExTRI2; PMID 30453990
- FOXJ1 (forkhead box J1): ExTRI2; PMID 28698301
- GFI1B (growth factor independent 1B transcriptional repressor): ExTRI2; PMID 27151440
- GPX3 (glutathione peroxidase 3): ExTRI2; PMID 22508837
- HGF (hepatocyte growth factor): ExTRI2; PMID 20835244
- LYST (lysosomal trafficking regulator): ExTRI2; PMID 33220490
- MFN2 (mitofusin 2): ExTRI2; PMID 26789249
- MYOG (myogenin): ExTRI2; PMID 26071185
- POU4F1 (POU class 4 homeobox 1): ExTRI2; PMID 29053761
- PPARG (peroxisome proliferator activated receptor gamma): ExTRI2; PMID 26071185, 25071153
- PPARGC1A (PPARG coactivator 1 alpha): ExTRI2, NTNU Curated (5 up, 0 down); PMID 22033933, 37433344, 27993981, 17618855, 25644605, 18483224
- PPARGC1B (PPARG coactivator 1 beta): ExTRI2; PMID 17618855
- TRPA1 (transient receptor potential cation channel subfamily A member 1): ExTRI2 (3 up, 0 down); PMID 38072665
- UCP1 (uncoupling protein 1): ExTRI2 (12 up, 1 down); PMID 32956666, 25644605, 34943089, 20107496, 17618855, 26786353, 25578880, 28408438 and 2 more

Repressed targets (22):
- TGFB2 (transforming growth factor beta 2): ExTRI2; PMID 37066230
- MUC4 (mucin 4, cell surface associated): ExTRI2 (0 up, 2 down); PMID 30683132
- ACTA2 (actin alpha 2, smooth muscle): ExTRI2; PMID 32083975
- TGFB3 (transforming growth factor beta 3): ExTRI2; PMID 38113297
- RETN (resistin): ExTRI2; PMID 18483224
- NPPB (natriuretic peptide B): ExTRI2; PMID 35862303
- STAT1 (signal transducer and activator of transcription 1): ExTRI2 (0 up, 2 down); PMID 28408438
- NOS1 (nitric oxide synthase 1): ExTRI2 (0 up, 3 down); PMID 35862303
- CCN2 (cellular communication network factor 2): ExTRI2; PMID 32083975
- RUNX2 (RUNX family transcription factor 2): ExTRI2 (0 up, 2 down); PMID 34883111
- NPPA (natriuretic peptide A): ExTRI2 (0 up, 2 down); PMID 35862303
- PC (pyruvate carboxylase): ExTRI2 (0 up, 3 down); PMID 34796170
- PDZRN3 (PDZ domain containing ring finger 3): ExTRI2; PMID 29779941
- VCAM1 (vascular cell adhesion molecule 1): ExTRI2; PMID 36824905
- RBL1 (RB transcriptional corepressor like 1): ExTRI2 (0 up, 2 down); PMID 24449206
- TIMP1 (TIMP metallopeptidase inhibitor 1): ExTRI2; PMID 32083975
- SEMA5B (semaphorin 5B): ExTRI2 (0 up, 3 down); PMID 32251515
- MYOD1 (myogenic differentiation 1): ExTRI2 (2 up, 1 down); PMID 34824202, 26071185
- ADRA1A (adrenoceptor alpha 1A): ExTRI2; PMID 35862303
- S100B (S100 calcium binding protein B): ExTRI2 (2 up, 1 down); PMID 37925548
- ADAM12 (ADAM metallopeptidase domain 12): ExTRI2 (0 up, 2 down); PMID 37079380
- ANGPT2 (angiopoietin 2): ExTRI2 (0 up, 2 down); PMID 37324380

Targets with no sign in the literature, given a positive sign by the database's default rules (13):
- SOST (sclerostin): ExTRI2; PMID 28397831
- SLIT2 (slit guidance ligand 2): ExTRI2; PMID 26876562
- EGR1 (early growth response 1): ExTRI2; PMID 33268499
- CTNNB1 (catenin beta 1): ExTRI2; PMID 35132438
- KCNE1 (potassium voltage-gated channel subfamily E regulatory subunit 1): ExTRI2; PMID 32083975
- NKX2-1 (NK2 homeobox 1): ExTRI2; PMID 38187557
- CACNA1H (calcium voltage-gated channel subunit alpha1 H): ExTRI2; PMID 32083975
- HAND1 (heart and neural crest derivatives expressed 1): ExTRI2; PMID 37842925
- TBX5 (T-box transcription factor 5): ExTRI2; PMID 37842925
- CACNA2D2 (calcium voltage-gated channel auxiliary subunit alpha2delta 2): ExTRI2; PMID 32083975
- PPARA (peroxisome proliferator activated receptor alpha): ExTRI2; PMID 37433344
- CDKN1A (cyclin dependent kinase inhibitor 1A): ExTRI2; PMID 33268499
- SCN5A (sodium voltage-gated channel alpha subunit 5): ExTRI2; PMID 32083975
